morphine 6-dehydrogenase
KEGG ortholog K03378
Symbol: morA
EC: 1.1.1.218

Reactions catalysed:
Morphine + NAD+ <=> Morphinone + NADH + H+ (R03591)
Morphine + NADP+ <=> Morphinone + NADPH + H+ (R03592)

Pathways:
Isoquinoline alkaloid biosynthesis (map00950)
Metabolic pathways (map01100)
Biosynthesis of secondary metabolites (map01110)

Functional classification:
Enzymes > 1. Oxidoreductases > 1.1  Acting on the CH-OH group of donors > 1.1.1  With NAD+ or NADP+ as acceptor > 1.1.1.218  morphine 6-dehydrogenase

Cross-references:
GO: 0050109

References:
Willey DL et al. Nucleotide sequence and over-expression of morphine dehydrogenase, a plasmid-encoded gene from Pseudomonas putida M10. Biochem J 290 ( Pt 2):539-44 (1993) PMID:8452544
